Organism: Synechococcus sp. (strain CC9902)

Member: D-fructose 1,6-bisphosphatase class 2/sedoheptulose 1,7-bisphosphatase, gene Syncc9902_1229, UniProt Q3AXK3, EC 3.1.3.11, 3.1.3.37
  beta-D-fructose 1,6-bisphosphate + H2O = beta-D-fructose 6-phosphate + phosphate [RHEA:11064]
  D-sedoheptulose 1,7-bisphosphate + H2O = D-sedoheptulose 7-phosphate + phosphate [RHEA:17461]
  Cofactors: Mn(2+)
  Function: Catalyzes the hydrolysis of fructose 1,6-bisphosphate (Fru 1,6-P2) and sedoheptulose 1,7-bisphosphate (Sed 1,7-P2) to fructose 6-phosphate and sedoheptulose 7-phosphate, respectively.

Pathway: Calvin cycle (carbohydrate biosynthesis) in Synechococcus sp. (strain CC9902).
